Organism: Mus musculus
Source: PhosphoSitePlus regulatory sites

Modified sites with a known effect (1):
- S864 phosphorylation: PKPSSHHsGSGSTST | process: cell motility, induced | PMID 21078818

Protein: Ror2 (receptor tyrosine kinase-like orphan receptor 2)
Protein type: EC 2.7.10.1; KINASE; Kinase, protein; Membrane protein, integral; Protein kinase, TK; Protein kinase, tyrosine (receptor)
UniProt: Q9Z138
